# MYLIP protein (gene MYLIP, UniProt A6QQD1, BMDBP02384)

Organism: Bos taurus
Type: enzyme
General function: Involved in protein binding

## Associated metabolites
Zinc